MNXR111033: (25R)-3alpha,7alpha,12alpha-trihydroxy-5beta-cholestan-26-oyl-CoA:acceptor 24-oxidoreductase (24R-hydroxylating)

Reaction: Reduced acceptor (MNXM1102419) + (24R,25R)-3alpha,7alpha,12alpha,24-tetrahydroxy-5beta-cholestan-26-oyl-CoA (MNXM1106013) = (25R)-3alpha,7alpha,12alpha-trihydroxy-5beta-cholestan-26-oyl-CoA (MNXM1103601) + Acceptor (MNXM8975) + H2O (WATER)
Not balanced or not checked.
Compounds:
- Reduced acceptor (MNXM1102419; keggC:C00030)
- (24R,25R)-3alpha,7alpha,12alpha,24-tetrahydroxy-5beta-cholestan-26-oyl-CoA (MNXM1106013; chebi:59807), C48H76N7O21P3S, charge -4, SMILES C[C@H](CC[C@@H](O)[C@@H](C)C(=O)SCCNC(=O)CCNC(=O)[C@H](O)C(C)(C)COP(=O)([O-])OP(=O)([O-])OC[C@H]1O[C@@H](N2C=NC3=C2N=CN=C3N)[C@H](O)[C@@H]1OP(=O)([O-])[O-])[C@H]1CC[C@H]2[C@@H]3[C@H](O)C[C@@H]4C[C@H](O)CC[C@]4(C)[C@H]3C[C@H](O)[C@]12C
- (25R)-3alpha,7alpha,12alpha-trihydroxy-5beta-cholestan-26-oyl-CoA (MNXM1103601; chebi:58677), C48H76N7O20P3S, charge -4, SMILES C[C@H](CCC[C@@H](C)[C@H]1CC[C@H]2[C@@H]3[C@H](O)C[C@@H]4C[C@H](O)CC[C@]4(C)[C@H]3C[C@H](O)[C@]12C)C(=O)SCCNC(=O)CCNC(=O)[C@H](O)C(C)(C)COP(=O)([O-])OP(=O)([O-])OC[C@H]1O[C@@H](N2C=NC3=C2N=CN=C3N)[C@H](O)[C@@H]1OP(=O)([O-])[O-]
- Acceptor (MNXM8975; keggC:C00028)
- H2O (WATER; mnx:WATER), H2O, charge 0, SMILES [H]O[H]
EC numbers: 1.17.99.3 (3alpha,7alpha,12alpha-trihydroxy-5beta-cholestanoyl-CoA 24-hydroxylase)

The same reaction in each source database:
- KEGG R07374 ((25R)-3alpha,7alpha,12alpha-trihydroxy-5beta-cholestan-26-oyl-CoA:acceptor 24-oxidoreductase (24R-hydroxylating)): (25R)-3alpha,7alpha,12alpha-Trihydroxy-5beta-cholestan-26-oyl-CoA + H2O + Acceptor <=> (24R,25R)-3alpha,7alpha,12alpha,24-Tetrahydroxy-5beta-cholestanoyl-CoA + Reduced acceptor
